Pathway: protein lipoylation via endogenous pathway
Organism: Exiguobacterium artemiae (strain DSM 17290 / CCUG 55495 / CIP 109462 / JCM 13490 / 255-15) (Exiguobacterium sibiricum)

Class: Protein modification

Sub-pathway: protein N(6)-(lipoyl)lysine from octanoyl-[acyl-carrier-protein]
Member: Octanoyl-[GcvH]:protein N-octanoyltransferase, gene lipL (Exig_0238), UniProt B1YHU0, EC 2.3.1.204
  N(6)-octanoyl-L-lysyl-[glycine-cleavage complex H protein] + L-lysyl-[lipoyl-carrier protein] = N(6)-octanoyl-L-lysyl-[lipoyl-carrier protein] + L-lysyl-[glycine-cleavage complex H protein] [RHEA:20213]
  Evidence for the pathway: by sequence model
Member: Octanoyltransferase LipM, gene lipM (Exig_0893), UniProt B1YLP0, EC 2.3.1.181
  octanoyl-[ACP] + L-lysyl-[protein] = N(6)-octanoyl-L-lysyl-[protein] + holo-[ACP] + H(+) [RHEA:17665]
  Function: Catalyzes the transfer of endogenously produced octanoic acid from octanoyl-acyl-carrier-protein onto the lipoyl domain of GcvH, an intermediate carrier during protein lipoylation.
  Evidence for the pathway: by sequence model
